A KEGG ortholog group

Pathways
* Renin secretion (map04924)
* Pancreatic secretion (map04972)

Functional classification
* KEGG Orthology (KO) > Brite Hierarchies > Protein families: signaling and cellular processes > Ion channels
* Ion channels > Chloride channels > Chloride channel, calcium-activated (CaCC)

Name of this ortholog: calcium-activated chloride channel regulator 1
KEGG ortholog K05027
Symbol: CLCA1

Genes in model organisms
* Homo sapiens (human): CLCA1
* Mus musculus (house mouse): Clca1
* Rattus norvegicus (rat): Clca1

Cross-references
* GO: 0005229
* TC: 1.A.13.1

References
* Gruber AD et al. Genomic cloning, molecular characterization, and functional analysis of human CLCA1, the first human member of the family of Ca2+-activated Cl- channel proteins. Genomics 54:200-14 (1998) PMID:9828122
